Anthocyanins regulate the survival and metastasis of osteosarcoma cells through multiple signaling pathways
Anthocyanins and musculoskeletal diseases: mechanisms and therapeutic potential. Xing Lv, et al. Front Nutr. 2025;12(NA). PMC12408315, F7

Anthocyanins regulate the survival and metastasis of osteosarcoma cells through multiple signaling pathways. The mechanisms include activating the AMPK pathway, inducing reactive oxygen species (ROS) production, and reducing mitochondrial membrane potential, thereby promoting autophagy by inhibiting mTOR, leading to autophagic cell death; inhibiting the PI3K/AKT signaling pathway, promoting the apoptosis pathway, regulating the expression of Bax/Bak, Bcl-2, and caspase-3, and inducing cell apoptosis; upregulating PPARγ and cell cycle regulatory factors P21/P27 to induce G2/M phase cell cycle arrest and inhibit cell proliferation; and inhibiting the MAPK/ERK/p38 signaling pathway to suppress epithelial-mesenchymal transition (EMT), increase E-cadherin expression, reduce N-cadherin, snail, and slug expression, and decrease metastatic potential. ACNs, anthocyanins; Dp, delphinidin; Pg, pelargonidin; C3G, cyanidin 3-O-b-d-glucoside. Created with BioRender.com

Candidate Homo sapiens genes, from OCR of the figure and alias matching: CDH1, CDH2, BAX
